A KEGG ortholog group

[Functional classification]
KEGG Orthology (KO) > Brite Hierarchies > Protein families: metabolism > Peptidases and inhibitors
Peptidases and inhibitors > Metallo peptidases > Family M12: astacin/adamalysin family

The ortholog described above: disintegrin and metalloproteinase domain-containing protein 25
KEGG ortholog K08612
Symbol: ADAM25
EC: 3.4.24.-

[Genes in model organisms]
Mus musculus (house mouse): Adam25
Rattus norvegicus (rat): Adam25

[References]
Zhu GZ et al. Identification of four novel ADAMs with potential roles in spermatogenesis and fertilization. Gene 234:227-37 (1999) doi:10.1016/S0378-1119(99)00208-5
